Pathway figure: Screening of Potential Biomarkers for Gastric Cancer with Diagnostic Value Using Label-free Global Proteome Analysis
Paper: Screening of Potential Biomarkers for Gastric Cancer with Diagnostic Value Using Label-free Global Proteome Analysis. Yongxi Song, et al. Genomics Proteomics Bioinformatics. 2020 Dec;18(6):679-695. PMC8377014, F1
Possible Homo sapiens genes, matched automatically to the figure's text: GC, SET, HLA-DRB1

Caption: Workflow of the studyScreening of potential biomarkers for GC with diagnostic value using label-free global proteome analysis. GC, gastric cancer; LC, liquid chromatography; HPLC, high performance liquid chromatography; MS, mass spectrometry; DEP, differentially expressed protein; IPA, ingenuity pathway analysis; ROC, receiver operating characteristic; ELISA, enzyme-linked immune sorbent assay.
